Ortholog: 8,8a-deoxyoleandolide synthase 3
KEGG ortholog K24566
Symbol: oleAIII

## Reactions catalysed
* Malonyl-CoA + 6 Methylmalonyl-CoA + 6 NADPH + 6 H+ <=> 8,8a-Deoxyoleandolide + 7 CoA + 7 CO2 + H2O + 6 NADP+ (R06453)

## Pathways
* Biosynthesis of 12-, 14- and 16-membered macrolides (map00522)
* Type I polyketide structures (map01052)
* Metabolic pathways (map01100)

## Modules
* Oleandomycin biosynthesis, malonyl-CoA + methylmalonyl-CoA => 8,8a-deoxyoleandolide => oleandomycin (M00775)

## Functional classification
* KEGG Orthology (KO) > Brite Hierarchies > Protein families: metabolism > Polyketide biosynthesis proteins
* Polyketide biosynthesis proteins > Polyketide synthase (PKS) > Modular type I PKS > cis-AT PKS > Oleandomycin synthase

## References
* Shah S et al. Cloning, characterization and heterologous expression of a polyketide synthase and P-450 oxidase involved in the biosynthesis of the antibiotic oleandomycin. J Antibiot (Tokyo) 53:502-8 (2000) doi:10.7164/antibiotics.53.502
* Swan DG et al. Characterisation of a Streptomyces antibioticus gene encoding a type I polyketide synthase which has an unusual coding sequence. Mol Gen Genet 242:358-62 (1994) PMID:8107683
